Compound: Epinine
KEGG compound C07453
Also called: Deoxyepinephrine

## Properties
  Formula: C9H13NO2
  Exact mass: 167.0946
  Mol weight: 167.20

## Cross-references
  CAS: 501-15-5
  PubChem: 9656
  KNApSAcK: C00042777
  NIKKAJI: J6.117D
